Proposed mechanism for negative regulation of IL-12p40 expression by hyperactivation of ERK1/2 in the presence of LPS, corticosterone, and MW
Morphine Withdrawal Stress Modulates Lipopolysaccharide-induced Interleukin 12 p40 (IL-12p40) Expression by Activating Extracellular Signal-regulated Kinase 1/2, Which Is Further Potentiated by Glucocorticoids. Subhas Das, et al. J Biol Chem. 2011 Aug 26;286(34):29806-29817. PMC3191022, F9

Proposed mechanism for negative regulation of IL-12p40 expression by hyperactivation of ERK1/2 in the presence of LPS, corticosterone, and MW. Key mediators downstream of the LPS signaling pathway lead to expression of IL-12p40 (solid lines). MW in the presence of corticosterone inhibits LPS-induced IKK activation, and subsequent phosphorylation of IkBα therefore decreases translocation of p65 and p50. At the same time, inhibited IKK inactivates PP2A recruitment and its phosphatase activity, thereby promoting hyperactivation of MEK1/2 and subsequently ERK1/2 hyperactivation (dotted lines). Inhibition of PP2A activity hyperactivates ERK1/2 phosphorylation and down-regulates IL-12p40 message levels. GC, glucocorticoid.
